C5-Branched dibasic acid metabolism - Homo sapiens (human)
KEGG pathway hsa00660
Organism: Homo sapiens (human) (Eukaryotes > Animals > Mammals > Primates)
Class: Metabolism > Carbohydrate metabolism

## Reactions
  cis-Aconitate => Itaconate. cis-Aconitate <=> Itaconate + CO2 (R02243, EC 4.1.1.6). Catalysed by aconitate decarboxylase: ACOD1 (730249).
  (3S)-Citramalyl-CoA <=> Pyruvate. (3S)-Citramalyl-CoA <=> Acetyl-CoA + Pyruvate (R00237, EC 4.1.3.25). Catalysed by (S)-citramalyl-CoA lyase: CLYBL (171425).
